One subsystem of Imam2013 - Metabolic network in Rhodobacter sphaeroides (iRsp1140) (BioModels MODEL1304240000), a genome-scale metabolic model of Cereibacter sphaeroides: 11 reactions and 7 genes.

1. pyridoxamine 5-phosphate oxidase
   Pyridoxamine + H2O + Oxygen -> Pyridoxal + NH3 + H2O2  (cytosol)
   Genes: RSP_2345

2. pyridoxal kinase
   ATP + Pyridoxal <-> ADP + Pyridoxalphosphate + H  (cytosol)
   Genes: RSP_1920

3. pyridoxamine 5-phosphate oxidase
   Pyridoxine + Oxygen -> Pyridoxal + H2O2  (cytosol)
   Genes: RSP_2345

4. pyridoxal kinase
   ATP + Pyridoxine <-> ADP + Pyridoxinephosphate + H  (cytosol)
   Genes: RSP_1920

5. pyridoxamine 5-phosphate oxidase
   Pyridoxinephosphate + Oxygen -> Pyridoxalphosphate + H2O2  (cytosol)
   Genes: RSP_2345

6. pyridoxal kinase
   ATP + Pyridoxamine <-> ADP + Pyridoxaminephosphate + H  (cytosol)
   Genes: RSP_1920

7. pyridoxamine 5-phosphate oxidase
   Pyridoxaminephosphate + H2O + Oxygen -> Pyridoxalphosphate + NH3 + H2O2  (cytosol)
   Genes: RSP_2345

8. 4-hydroxythreonine-4-phosphate dehydrogenase
   O-Phospho-4-hydroxy-L-threonine + NAD -> 3-Amino-2-oxopropylphosphate + NADH + CO2  (cytosol)
   Genes: RSP_2904 or RSP_3406

9. pyridoxine 5-phosphate synthase
   3-Amino-2-oxopropylphosphate + 1-Deoxy-D-xylulose5-phosphate -> Pyridoxinephosphate + Orthophosphate + 2 H2O + H  (cytosol)
   Genes: RSP_1672

10. glyceraldehyde-3-phosphate dehydrogenase
   D-Erythrose4-phosphate + NAD + H2O <-> 4-Phospho-D-erythronate + NADH + 2 H  (cytosol)
   Genes: RSP_2959

11. D-isomer specific 2-hydroxyacid dehydrogenase, NAD binding subunit
   4-Phospho-D-erythronate + NAD <-> 2-Oxo-3-hydroxy-4-phosphobutanoate + NADH + H  (cytosol)
   Genes: RSP_1352

Genes: RSP_2345, RSP_1920, RSP_2904, RSP_3406, RSP_1672, RSP_2959, RSP_1352

Subsystem: Vitamin B6 metabolism